Organism: Pseudomonas aeruginosa PAO1
Source: PAMDB

## Proteins
Adenylate kinase (adk, PA3686); ATP synthase subunit alpha (atpA, PA5556); ATP synthase subunit c (atpE, PA5559); ATP synthase subunit beta (atpD, PA5554); ATP synthase epsilon chain (atpC, PA5553); Adenylosuccinate synthetase (purA, PA4938); Flagellum-specific ATP synthase (fliI, PA1104); ATP synthase subunit b (atpF, PA5558); ATP synthase protein I (atpI, PA5561); ATP synthase subunit delta (atpH, PA5557); ATP synthase subunit a (atpB, PA5560); ATP synthase gamma chain (atpG, PA5555); ATP synthase in type III secretion system (PA1697)

## Metabolites
ATP; AMP; GTP; GDP; ADP; Hydrogen ion; Water; phosphate; fumarate; L-aspartate; IMP; adenylo-succinate

Pathway: adenosine ribonucleotides de novo biosynthesis (PWY-7219)